MNXR199346: N-methylcarbamate hydrolase

Reaction: CO2 + methylamine + 2-isopropylphenol = H(+) + isoprocarb + H2O
Mass and charge balanced.
EC numbers: 3.5.1.137 (N-methylcarbamate hydrolase)

The same reaction in each source database:
- MetaCyc RXN-22492: isoprocarb + H2O + H+ => 2-isopropylphenol + methylamine + CO2
